Protein: FMR1 (fragile X messenger ribonucleoprotein 1)
Organism: Homo sapiens
Source: PhosphoSitePlus regulatory sites
Protein type: Nucleolus; RNA-binding; Translation
UniProt: Q06787

Modified sites with a known effect (5):
- S499 phosphorylation: SDHRDELsDWSLAPT | domain FXMRP1_C_core | function: molecular association, regulation; intracellular localization | protein binding: TDP-43 (disrupted) | PMID 30630951
- S500 phosphorylation: NSEASNAsETESDHR | domain FXMRP1_C_core | function: molecular association, regulation | process: neural plasticity; RNA stability, induced; cytoskeletal reorganization; translation, inhibited | other binding: Other (disrupted); RNA (induced) | note: inhibits binding to ribosomes; FMRP S500D binds PSD-95 mRNA and miR-125a | PMID 17376973; 22080836; 31112584; 36181660
- S511 phosphorylation: SDHRDELsDWSLAPT | domain FXMRP1_C_core | function: intracellular localization | PMID 20417602
- R544 methylation: GGRGQGGrGRGGGFK | process: RNA splicing, altered | note: S500 phosphorylation has no affect on methylation;  alternatively spliced variant of FMR1 exon 15, reduced methylation by more than 85% | PMID 16922515
- R546 methylation: RGQGGRGrGGGFKGN | process: RNA splicing, altered | note: S500 phosphorylation has no affect on methylation;  alternatively spliced variant of FMR1 exon 15, reduced methylation by more than 85% | PMID 16922515
